Regulator: SCAI (suppressor of cancer cell invasion)
Species: Homo sapiens
Database: CollecTRI2
Regulator class: transcription cofactor
Content: signed links from curated resources and from text mining of abstracts (ExTRI2); counts in brackets are statements of an increase or a decrease

Repressed targets (5):
- ITGB1 (integrin subunit beta 1): ExTRI2 (0 up, 2 down); PMID 19350017, 19625774, 19404336
- RIF1 (replication timing regulatory factor 1): ExTRI2; PMID 28700933
- SMN1 (survival of motor neuron 1, telomeric): ExTRI2; PMID 28815470
- SRF (serum response factor): ExTRI2; PMID 20709749
- NPPA (natriuretic peptide A): ExTRI2 (1 up, 1 down); PMID 9640078, 2903848, 28507570, 35181806, 17890443, 15666592, 11408388, 7575587 and 1 more

Targets with no sign in the literature, given a positive sign by the database's default rules (12):
- CDC42 (cell division cycle 42): ExTRI2; PMID 28423650
- SELE (selectin E): ExTRI2; PMID 7689014
- STRA8 (stimulated by retinoic acid 8): ExTRI2; PMID 25422748
- MYOCD (myocardin): ExTRI2; PMID 19625774
- MYC (MYC proto-oncogene, bHLH transcription factor): ExTRI2; PMID 1923509
- MMP2 (matrix metallopeptidase 2): ExTRI2; PMID 28423650
- HLA-DRB3 (major histocompatibility complex, class II, DR beta 3): ExTRI2; PMID 1685265
- TIMP2 (TIMP metallopeptidase inhibitor 2): ExTRI2; PMID 28423650
- RBM15 (RNA binding motif protein 15): ExTRI2; PMID 19625774
- MAOA (monoamine oxidase A): ExTRI2; PMID 9589594
- TBC1D25 (TBC1 domain family member 25): ExTRI2; PMID 1675195
- HSD17B13 (hydroxysteroid 17-beta dehydrogenase 13): ExTRI2; PMID 1977681
